Left side:
- 1-(9Z-octadecenoyl)-2-hexadecanoyl-sn-glycero-3-phosphocholine [1-oleoyl-2-palmitoyl-sn-glycero-3-phosphocholine]: CHEBI:74667; formula C42H82NO8P, charge 0; SMILES CCCCCCCC/C=C\CCCCCCCC(=O)OC[C@H](COP(=O)([O-])OCC[N+](C)(C)C)OC(=O)CCCCCCCCCCCCCCC
- N-(acetyl)-sphing-4-enine [N-acetylsphingosine]: CHEBI:46979; formula C20H39NO3, charge 0; SMILES CCCCCCCCCCCCC/C=C/[C@@H](O)[C@H](CO)NC(C)=O
Right side:
- 1-hexadecanoyl-N-(acetyl)-sphing-4-enine [1-O-palmitoyl-N-acetylsphingosine]: CHEBI:76077; formula C36H69NO4, charge 0; SMILES CCCCCCCCCCCCC/C=C/[C@@H](O)[C@H](COC(=O)CCCCCCCCCCCCCCC)NC(C)=O
- 1-(9Z-octadecenoyl)-sn-glycero-3-phosphocholine [1-O-oleoyl-sn-glycero-3-phosphocholine]: CHEBI:28610; formula C26H52NO7P, charge 0; SMILES CCCCCCCC/C=C\CCCCCCCC(=O)OC[C@@H](O)COP(=O)([O-])OCC[N+](C)(C)C
Reaction SMILES (left to right): CCCCCCCC/C=C\CCCCCCCC(=O)OC[C@H](COP(=O)([O-])OCC[N+](C)(C)C)OC(=O)CCCCCCCCCCCCCCC.CCCCCCCCCCCCC/C=C/[C@@H](O)[C@H](CO)NC(C)=O>>CCCCCCCCCCCCC/C=C/[C@@H](O)[C@H](COC(=O)CCCCCCCCCCCCCCC)NC(C)=O.CCCCCCCC/C=C\CCCCCCCC(=O)OC[C@@H](O)COP(=O)([O-])OCC[N+](C)(C)C
Status: approved, chemically balanced.

Enzymes curated in Swiss-Prot (5 proteins, 5 organisms):
- Mus musculus (Mouse): Pla2g15, Lysosomal phospholipase A and acyltransferase (Q8VEB4; physiological direction left-to-right; experimental; PMID:16837646)
- Bos taurus (Bovine): PLA2G15, Lysosomal phospholipase A and acyltransferase (Q8WMP9; physiological direction left-to-right; by similarity)
- Canis lupus familiaris (Dog) (Canis familiaris): PLA2G15, Lysosomal phospholipase A and acyltransferase (Q6XPZ3; physiological direction left-to-right; by similarity)
- Homo sapiens (Human): PLA2G15, Lysosomal phospholipase A and acyltransferase (Q8NCC3; physiological direction left-to-right; by similarity)
- Rattus norvegicus (Rat): Pla2g15, Lysosomal phospholipase A and acyltransferase (Q675A5; physiological direction left-to-right; by similarity)

Literature: PMID:16837646

These participants make up RHEA:38763: 1-(9Z-octadecenoyl)-2-hexadecanoyl-sn-glycero-3-phosphocholine + N-(acetyl)-sphing-4-enine = 1-hexadecanoyl-N-(acetyl)-sphing-4-enine + 1-(9Z-octadecenoyl)-sn-glycero-3-phosphocholine
